Leukotriene B4
Homo sapiens, Comparative Toxicogenomics Database, MeSH D007975

Leukotriene B4 results in increased expression of protein:
- ACTA2 (PMID 27697457)
- CXCL8 (PMID 9609743)
- MCL1 (PMID 15970427)

Leukotriene B4 results in decreased expression of mRNA:
- BAX (PMID 15970427)
- HSD11B2 (PMID 18032417)

Leukotriene B4 results in increased expression of mRNA:
- CXCL8 (PMID 9609743)
- MCL1 (PMID 15970427)

Leukotriene B4 binds to protein:
- LTB4R2 (PMID 11006272)
- PPARA (PMID 10403814)

Leukotriene B4 results in decreased expression of protein:
- BAX (PMID 15970427)

Leukotriene B4 results in increased secretion of protein:
- CSF2 (PMID 15136573)

Leukotriene B4 results in decreased activity of protein:
- HSD11B2 (PMID 10377029)

Leukotriene B4 analog binds to protein:
- LTB4R (PMID 11006272)

Interactions in context:
- Leukotriene B4 inhibits the reaction [isoliquiritigenin results in decreased activity of AKT1 protein] (PMID 23747687)
- ALOX5 protein promotes the reaction [lipopolysaccharide, E. coli O26-B6 results in increased abundance of Leukotriene B4] (PMID 15501964)
- ALOX5 protein results in increased chemical synthesis of Leukotriene B4 (PMID 18096136)
- ALOX5 protein results in increased secretion of Leukotriene B4 (PMID 11325678)
- ALOX5 protein results in increased susceptibility to [Histamine results in increased abundance of Leukotriene B4] (PMID 9609743)
- [benoxaprofen results in decreased activity of ALOX5 protein] which results in decreased chemical synthesis of Leukotriene B4 (PMID 2849922)
- [Hydrogen Peroxide results in increased activity of ALOX5 protein] which results in increased chemical synthesis of Leukotriene B4 (PMID 10491155)
- kaempferol inhibits the reaction [ALOX5 protein results in increased chemical synthesis of Leukotriene B4] (PMID 18096136)
- Luteolin inhibits the reaction [ALOX5 protein results in increased chemical synthesis of Leukotriene B4] (PMID 18096136)
- [Masoprocol results in decreased activity of ALOX5 protein] which results in decreased chemical synthesis of Leukotriene B4 (PMID 2849922)
- quercetin 3-O-glucuronide inhibits the reaction [ALOX5 protein results in increased chemical synthesis of Leukotriene B4] (PMID 18096136)
- quercetin 3'-sulfate inhibits the reaction [ALOX5 protein results in increased chemical synthesis of Leukotriene B4] (PMID 18096136)
- Quercetin inhibits the reaction [ALOX5 protein results in increased chemical synthesis of Leukotriene B4] (PMID 18096136)
- Resveratrol inhibits the reaction [[Hydrogen Peroxide results in increased activity of ALOX5 protein] which results in increased chemical synthesis of Leukotriene B4] (PMID 10491155)
- [RS 43179 results in decreased activity of ALOX5 protein] which results in decreased chemical synthesis of Leukotriene B4 (PMID 2849922)
- [Tamoxifen results in increased expression of ALOX5 protein] which results in increased abundance of Leukotriene B4 (PMID 9742967)
- [tenidap results in decreased activity of ALOX5 protein] which results in decreased chemical synthesis of Leukotriene B4 (PMID 2849922)
- zileuton inhibits the reaction [ALOX5 protein promotes the reaction [lipopolysaccharide, E. coli O26-B6 results in increased abundance of Leukotriene B4]] (PMID 15501964)
- zileuton inhibits the reaction [ALOX5 protein results in increased susceptibility to [Histamine results in increased abundance of Leukotriene B4]] (PMID 9609743)
- [zileuton results in decreased activity of ALOX5 protein] which results in decreased abundance of Leukotriene B4 (PMID 11286996, 1781415)
- ALOX5AP protein results in increased susceptibility to [Histamine results in increased abundance of Leukotriene B4] (PMID 9609743)
- L 655238 inhibits the reaction [ALOX5AP protein results in increased susceptibility to [Histamine results in increased abundance of Leukotriene B4]] (PMID 9609743)
- MK-886 inhibits the reaction [ALOX5AP protein results in increased susceptibility to [Histamine results in increased abundance of Leukotriene B4]] (PMID 9609743)
- 2-(2-amino-3-methoxyphenyl)-4H-1-benzopyran-4-one inhibits the reaction [Leukotriene B4 results in increased expression of BAX protein] (PMID 15970427)
- Wortmannin inhibits the reaction [Leukotriene B4 results in increased expression of BAX protein] (PMID 15970427)
- C5 protein results in increased abundance of Leukotriene B4 (PMID 10477617)
- MK 0591 inhibits the reaction [C5 protein results in increased abundance of Leukotriene B4] (PMID 10477617)
- Leukotriene B4 inhibits the reaction [zileuton inhibits the reaction [Histamine results in increased expression of CXCL8 protein]] (PMID 9609743)
- [2,3,5-trimethyl-6-(12-hydroxy-5,10-dodecadiynyl)-1,4-benzoquinone co-treated with Leukotriene B4] results in decreased expression of HSD11B2 protein (PMID 18032417)
- Leukotriene B4 inhibits the reaction [2,3,5-trimethyl-6-(12-hydroxy-5,10-dodecadiynyl)-1,4-benzoquinone results in increased activity of HSD11B2 protein] (PMID 18032417)
- Leukotriene B4 inhibits the reaction [Masoprocol results in increased activity of HSD11B2 protein] (PMID 18032417)
- [Masoprocol co-treated with Leukotriene B4] results in decreased expression of HSD11B2 protein (PMID 18032417)
- IL1B protein results in increased abundance of Leukotriene B4 (PMID 18759268)
- Resveratrol inhibits the reaction [IL1B protein results in increased abundance of Leukotriene B4] (PMID 18759268)
- IL4 protein inhibits the reaction [Calcimycin results in increased metabolism of Leukotriene B4] (PMID 11861792)
- IL4 protein inhibits the reaction [Zymosan affects the metabolism of Leukotriene B4] (PMID 11861792)
- Leukotriene B4 results in increased expression of [ITGAM protein binds to ITGB2 protein] (PMID 7473568)
- LY 255283 analog inhibits the reaction [Leukotriene B4 results in increased expression of [ITGAM protein binds to ITGB2 protein]] (PMID 7473568)
- LY 255283 inhibits the reaction [Leukotriene B4 results in increased expression of [ITGAM protein binds to ITGB2 protein]] (PMID 7473568)
- LY 293111 inhibits the reaction [Leukotriene B4 results in increased expression of [ITGAM protein binds to ITGB2 protein]] (PMID 7473568)
- 1-(4-(benzothiazol-2-yloxy)benzyl)piperidine-4-carboxylic acid inhibits the reaction [LTA4H protein results in increased chemical synthesis of Leukotriene B4] (PMID 17371808)
- cyclohexene inhibits the reaction [LTA4H protein results in increased chemical synthesis of Leukotriene B4] (PMID 2827578)
- LTA4H protein results in increased chemical synthesis of Leukotriene B4 (PMID 17371808, 2827578)
- Oxygen inhibits the reaction [LTA4H protein results in increased chemical synthesis of Leukotriene B4] (PMID 2827578)
- Piperonyl Butoxide inhibits the reaction [LTA4H protein results in increased chemical synthesis of Leukotriene B4] (PMID 2827578)
- propanethiol inhibits the reaction [LTA4H protein results in increased chemical synthesis of Leukotriene B4] (PMID 2827578)
- Leukotriene B4 binds to and results in increased activity of LTB4R protein (PMID 7473568)
- LY 255283 analog inhibits the reaction [Leukotriene B4 binds to and results in increased activity of LTB4R protein] (PMID 7473568)
- LY 255283 inhibits the reaction [Leukotriene B4 binds to and results in increased activity of LTB4R protein] (PMID 7473568)
- LY 293111 inhibits the reaction [Leukotriene B4 binds to and results in increased activity of LTB4R protein] (PMID 7473568)
- 2-(2-amino-3-methoxyphenyl)-4H-1-benzopyran-4-one inhibits the reaction [Leukotriene B4 results in increased expression of MCL1 protein] (PMID 15970427)
- Wortmannin inhibits the reaction [Leukotriene B4 results in increased expression of MCL1 protein] (PMID 15970427)
- PLA2G4A protein promotes the reaction [N-Formylmethionine Leucyl-Phenylalanine results in increased metabolism of Leukotriene B4] (PMID 11741884)
- PLA2G4A protein promotes the reaction [Zymosan analog results in increased metabolism of Leukotriene B4] (PMID 11741884)
- Leukotriene B4 binds to and results in increased activity of PPARA protein (PMID 15491415)

Effects on cell and tissue processes:
- Leukotriene B4 results in decreased apoptotic process, in Neutrophils (PMID 12127907)
- Mometasone Furoate promotes the reaction [Leukotriene B4 results in decreased apoptotic process], in Neutrophils (PMID 12127907)
- Leukotriene B4 results in increased calcium-mediated signaling, in Leukocytes (PMID 9336308)
- Leukotriene B4 results in increased cell migration, in Fetus, Lung, Fibroblasts, Cell Line (PMID 27697457)
- Leukotriene B4 affects cellular calcium ion homeostasis, in Neutrophils, Intracellular Space (PMID 34144024)
- Leukotriene B4 promotes the reaction [APP protein modified form results in decreased cellular metabolic process], in Neurons, Cell Line, Tumor (PMID 28721267)
- [[Vehicle Emissions results in increased abundance of Air Pollutants] which affects cellular metabolic process] which affects the abundance of Leukotriene B4, in Lung (PMID 37141245)
- 1-Methyl-3-isobutylxanthine promotes the reaction [Alprostadil inhibits the reaction [Leukotriene B4 results in increased leukocyte chemotaxis]], in Neutrophils (PMID 1701793)
- 1-Methyl-3-isobutylxanthine promotes the reaction [Isoproterenol inhibits the reaction [Leukotriene B4 results in increased leukocyte chemotaxis]], in Neutrophils (PMID 1701793)
- 4-amino-4'-hydroxylaminodiphenylsulfone inhibits the reaction [Leukotriene B4 results in increased leukocyte chemotaxis], in Epidermis, Neutrophils (PMID 9372316)
- Alprostadil inhibits the reaction [Leukotriene B4 results in increased leukocyte chemotaxis], in Neutrophils (PMID 1701793)
- Clobetasol inhibits the reaction [Leukotriene B4 results in increased leukocyte chemotaxis], in Epidermis, Neutrophils (PMID 9372316)
- Isoproterenol inhibits the reaction [Leukotriene B4 results in increased leukocyte chemotaxis], in Neutrophils (PMID 1701793)
- Leukotriene B4 results in increased leukocyte chemotaxis, in Epidermis, Neutrophils (PMID 9372316)
- Leukotriene B4 results in increased leukocyte chemotaxis, in Neutrophils (PMID 1701793)
- [6-hydroxy-5-((p- sulfophenyl)azo)-2-naphthalenesulfonic acid disodium salt affects leukotriene metabolic process] which results in increased abundance of Leukotriene B4, in Neutrophils (PMID 29290353)
- [Allura Red AC Dye affects leukotriene metabolic process] which results in increased abundance of Leukotriene B4, in Neutrophils (PMID 29290353)
- [azo rubin S affects leukotriene metabolic process] which results in increased abundance of Leukotriene B4, in Neutrophils (PMID 29290353)
- [[IFNG protein co-treated with Lipopolysaccharides] results in increased leukotriene metabolic process] which results in increased secretion of Leukotriene B4, in Macrophages, Cells, Cultured (PMID 39688681)
- [Nanotubes, Carbon affects leukotriene metabolic process] which results in increased secretion of Leukotriene B4, in Macrophages, Cells, Cultured (PMID 39688681)
- [ponceau 4R affects leukotriene metabolic process] which results in increased abundance of Leukotriene B4, in Neutrophils (PMID 29290353)
- SPI1 protein affects the reaction [[Nanotubes, Carbon affects leukotriene metabolic process] which results in increased secretion of Leukotriene B4], in Macrophages, Cells, Cultured (PMID 39688681)
- [Tartrazine affects leukotriene metabolic process] which results in increased abundance of Leukotriene B4, in Neutrophils (PMID 29290353)
- Leukotriene B4 results in increased natural killer cell mediated cytotoxicity, in Lymphocytes (PMID 3081633)
- (E)-3-((((6-(2-carboxyethenyl)-5-((8-(4-methoxyphenyl)octyl)oxy)-2-pyridinyl)methyl)thio)methyl)benzoic acid inhibits the reaction [Leukotriene B4 results in increased positive regulation of cytosolic calcium ion concentration], in Neutrophils (PMID 10477044)
- (E)-3-((((6-(2-carboxyethenyl)-5-((8-(4-methoxyphenyl)octyl)oxy)-2-pyridinyl)methyl)thio)methyl)benzoic acid inhibits the reaction [Leukotriene B4 results in increased positive regulation of cytosolic calcium ion concentration], in Keratinocytes (PMID 10477044)
- Leukotriene B4 results in increased positive regulation of cytosolic calcium ion concentration, in Neutrophils (PMID 10477044)
- Leukotriene B4 results in increased positive regulation of cytosolic calcium ion concentration, in Keratinocytes (PMID 10477044)
